Model of detrimental effects of Ung deficiency and misexpression during hypoxia
Detrimental Effects of Hypoxia-Specific Expression of Uracil DNA Glycosylase (Ung) in Mycobacterium smegmatis . Krishna Kurthkoti, et al. J Bacteriol. 2010 Dec;192(24):6439-6446. PMC3008533, F5

Model of detrimental effects of Ung deficiency and misexpression during hypoxia. Bacterial physiology during the log phase (extreme left) is characterized by high metabolism and efficient DNA synthesis and repair. Under hypoxic stress (step 1), bacterial metabolism declines and is characterized by low DNA synthesis () and repair (present study). The ability of hypoxia to inflict DNA damage may lead to persistence of bacteria with damage in the genome (depicted by the dotted line). Release of bacteria from hypoxia to normal oxygen conditions (step 2) leads to reactivation of DNA repair processes (present study), and repair of the accumulated damage (depicted by the bold line) allows bacterial multiplication. Misexpression of Ung (step 3) under hypoxia leads to untimely excision of uracil in DNA, committing the bacteria to the base excision repair pathway even when the downstream repair functions may be deficient. Inability to complete DNA repair leads to accumulation of AP sites and other damage, such as DNA breaks (depicted by the broken line), which are detrimental to bacterial survival. In such a model, Ung deficiency at step 2 would lead to deficient uracil repair, an increase in C-to-T mutations, and detrimental effects on survival. Misexpression of Ung at step 3 would result in excessive uracil release and accumulation of AP sites and other irreparable DNA damage, which too would be detrimental to the survival of the bacteria.
